Pathway figure: Glycolytic Pathway of Saccharomyces cerevisiae (Adapted from Galazzo and Bailey, 1990)
Paper: A method for estimation of elasticities in metabolic networks using steady state and dynamic metabolomics data and linlog kinetics. I Emrah Nikerel, et al. BMC Bioinformatics. 2006;7:540-540. PMC1781081, Figure 10
